2-O-(3'-hydroxy)geranyl-3-O-geranyl-sn-glycerol (cpd15812) in ModelSEED biochemistry

formula C43H73O7P, charge -2, mass 732.0

Synonyms: 2-O-(3’-hydroxy)geranyl-3-O-geranyl-sn-glycerol

BiGG 3hdgggp

Formed in:
- 3-hydroxy-geranylgeranyl diphosphate + (S)-3-O-geranylgeranylglyceryl phosphate <=> PPi + 2-O-(3'-hydroxy)geranyl-3-O-geranyl-sn-glycerol (rxn10486)
Consumed in:
- CTP + H+ + 2-O-(3'-hydroxy)geranyl-3-O-geranyl-sn-glycerol <=> PPi + CDP-2-O-(3'-hydroxy)geranyl-3-O-geranyl-sn-glycerol (rxn10457)